A mathematical model

Component membrane
  values: V = -60 millivolt, R = 8314.47 joule per kilomole kelvin, T = 310 kelvin, F = 96485.3 coulomb per mole, C = 0.006 microF
  RTONF = R * T / F
  Vprim = (-(i_f + i_K + i_K1 + i_Na_b + i_Ca_b + i_p + i_NaCa + i_Na + i_si)) / C
  d(V)/dtime = Vprim
Component hyperpolarising_activated_current
  values: g_f_Na = 6 microS, g_f_K = 6 microS, Km_f = 45 millimolar
  E_Na = RTONF * ln(Nao / Nai)
  E_K = RTONF * ln(Kc / Ki)
  i_fNa = y * Kc / (Kc + Km_f) * g_f_Na * (V - E_Na)
  i_fK = y * Kc / (Kc + Km_f) * g_f_K * (V - E_K)
  i_f = i_fNa + i_fK
Component hyperpolarising_activated_current_y_gate
  values: y = 0.007, delta_y = 1e-05 millivolt, speed_y = 2
  E0_y = V + 52
  alpha_y = 0.05 * exp((-0.067) * E0_y)
  beta_y = {2.5 if abs(E0_y) < delta_y; otherwise E0_y / (1 - 1 * exp((-0.2) * E0_y))}
  d(y)/dtime = speed_y * (alpha_y * (1 - y) - beta_y * y)
Component time_dependent_potassium_current
  values: i_K_max = 30 nanoA
  I_K = i_K_max * (Ki - Kc * exp((-V) / RTONF)) / 140
  i_K = x * I_K
Component time_dependent_potassium_current_x_gate
  values: x = 0.54, delta_x = 0.0001 millivolt
  E0_x = V + 22
  alpha_x = {2.5 if abs(E0_x) < delta_x; otherwise 0.5 * E0_x / (1 - exp((-E0_x) / 5))}
  beta_x = {2.5 if abs(E0_x) < delta_x; otherwise 0.178 * E0_x / (exp(E0_x / 15) - 1)}
  d(x)/dtime = alpha_x * (1 - x) - beta_x * x
Component time_independent_potassium_current
  values: g_K1 = 0.75 microS, Km_K1 = 10 millimolar
  i_K1 = g_K1 * Kc / (Kc + Km_K1) * (V - E_K) / (1 + exp((V + 10 - E_K) * 2 / RTONF))
Component sodium_background_current
  values: g_Nab = 0.07 microS
  i_Na_b = g_Nab * (V - E_Na)
Component calcium_background_current
  values: g_Cab = 0.01 microS
  E_Ca = 0.5 * RTONF * ln(Cao / Cai)
  i_Ca_b = g_Cab * (V - E_Ca)
Component sodium_potassium_pump
  values: I_p = 50 nanoA, K_mK = 1 millimolar, K_mNa = 40 millimolar
  i_p = I_p * Kc / (K_mK + Kc) * Nai / (K_mNa + Nai)
Component Na_Ca_exchanger
  values: n_NaCa = 3, K_NaCa = 0.002 nanoA, d_NaCa = 0.0001, gamma = 0.5
  i_NaCa = K_NaCa * (exp(gamma * (n_NaCa - 2) * V / RTONF) * Nai^n_NaCa * Cao - exp((gamma - 1) * (n_NaCa - 2) * V / RTONF) * Nao^n_NaCa * Cai) / ((1 + d_NaCa * (Cai * Nao^n_NaCa + Cao * Nai^n_NaCa)) * (1 + Cai / 0.0069))
Component fast_sodium_current
  values: g_Na = 1.25 microS
  E_mh = RTONF * ln((Nao + 0.12 * Kc) / (Nai + 0.12 * Ki))
  i_Na = g_Na * m^3 * h * (V - E_mh)
Component fast_sodium_current_m_gate
  values: m = 0.076, delta_m = 1e-05 millivolt
  E0_m = V + 41
  alpha_m = {2000 if abs(E0_m) < delta_m; otherwise 200 * E0_m / (1 - exp((-0.1) * E0_m))}
  beta_m = 8000 * exp((-0.056) * (V + 66))
  d(m)/dtime = alpha_m * (1 - m) - beta_m * m
Component fast_sodium_current_h_gate
  values: h = 0.015
  alpha_h = 20 * exp((-0.125) * (V + 75))
  beta_h = 2000 / (320 * exp((-0.1) * (V + 75)) + 1)
  d(h)/dtime = alpha_h * (1 - h) - beta_h * h
Component second_inward_current
  values: P_si = 12 nanoA per millimolar
  i_siCa = 4 * P_si * (V - 50) / (RTONF * (1 - exp((-1) * (V - 50) * 2 / RTONF))) * (Cai * exp(100 / RTONF) - Cao * exp((-2) * (V - 50) / RTONF)) * d * f * f2
  i_siK = 0.01 * P_si * (V - 50) / (RTONF * (1 - exp((-1) * (V - 50) / RTONF))) * (Ki * exp(50 / RTONF) - Kc * exp((-1) * (V - 50) / RTONF)) * d * f * f2
  i_siNa = 0.01 * P_si * (V - 50) / (RTONF * (1 - exp((-1) * (V - 50) / RTONF))) * (Nai * exp(50 / RTONF) - Nao * exp((-1) * (V - 50) / RTONF)) * d * f * f2
  i_si = i_siCa + i_siK + i_siNa
Component second_inward_current_d_gate
  values: d = 0.0011, delta_d = 0.0001 millivolt
  E0_d = V + 24 - 5
  alpha_d = {120 if abs(E0_d) < delta_d; otherwise 30 * E0_d / (1 - exp((-1) * E0_d / 4))}
  beta_d = {120 if abs(E0_d) < delta_d; otherwise 12 * E0_d / (exp(E0_d / 10) - 1)}
  d(d)/dtime = alpha_d * (1 - d) - beta_d * d
Component second_inward_current_f_gate
  values: f = 0.785, delta_f = 0.0001 millivolt
  E0_f = V + 34
  alpha_f = {25 if abs(E0_f) < delta_f; otherwise 6.25 * E0_f / (exp(E0_f / 4) - 1)}
  beta_f = 50 / (1 + exp((-1) * (V + 34) / 4))
  d(f)/dtime = alpha_f * (1 - f) - beta_f * f
Component second_inward_current_f2_gate
  values: f2 = 0.785, alpha_f2 = 10 per second, K_mf2 = 0.0005 millimolar
  beta_f2 = Cai * alpha_f2 / K_mf2
  d(f2)/dtime = alpha_f2 - f2 * (alpha_f2 + beta_f2)
Component extracellular_sodium_concentration
  values: Nao = 140 millimolar
Component intracellular_sodium_concentration
  values: Nai = 7.5 millimolar, radius = 0.08 micrometre, length = 0.08 micrometre, V_e_ratio = 0.1
  V_Cell = 3.14159 * radius^2 * length
  Vi = V_Cell * (1 - V_e_ratio)
  d(Nai)/dtime = (-1) * (i_Na + i_Na_b + i_fNa + i_siNa + i_p * 3 + i_NaCa * n_NaCa / (n_NaCa - 2)) / (1 * Vi * F)
Component extracellular_calcium_concentration
  values: Cao = 2 millimolar
Component intracellular_calcium_concentration
  values: Cai = 5.8e-05 millimolar, Ca_up = 1.98 millimolar, Ca_rel = 0.55 millimolar, Ca_up_max = 5 millimolar, K_mCa = 0.002 millimolar, p = 0.785, tau_up = 0.005 second, tau_rep = 0.2 second, tau_rel = 0.01 second, rCa = 2
  i_up = 2 * 1 * Vi * F / (1 * tau_up * Ca_up_max) * Cai * (Ca_up_max - Ca_up)
  i_tr = 2 * 1 * V_rel * F / (1 * tau_rep) * p * (Ca_up - Ca_rel)
  E0_p = V + 34 - (-30)
  alpha_p = 0.625 * E0_p / (exp(E0_p / 4) - 1)
  beta_p = 5 / (1 + exp((-1) * E0_p / 4))
  i_rel = 2 * 1 * V_rel * F / (1 * tau_rel) * Ca_rel * Cai^rCa / (Cai^rCa + K_mCa^rCa)
  d(p)/dtime = alpha_p * (1 - p) - beta_p * p
  d(Ca_up)/dtime = 1 * (i_up - i_tr) / (2 * 1 * V_up * F)
  V_up = Vi * 0.05
  d(Ca_rel)/dtime = 1 * (i_tr - i_rel) / (2 * 1 * V_rel * F)
  V_rel = Vi * 0.02
  d(Cai)/dtime = (-1) * (i_siCa + i_Ca_b - 2 * i_NaCa / (n_NaCa - 2) - i_rel + i_up) / (2 * 1 * Vi * F)
Component extracellular_potassium_concentration
  values: Kc = 3 millimolar, V_e = 0.00016077 micrometre3, Kb = 3 millimolar, pf = 1 per second
  i_mK = i_K1 + i_K + i_fK + i_siK - 2 * i_p
  d(Kc)/dtime = (-pf) * (Kc - Kb) + 1 * i_mK / (1 * V_e * F)
Component intracellular_potassium_concentration
  values: Ki = 140 millimolar
  d(Ki)/dtime = (-1) * i_mK / (1 * Vi * F)

This is noble_noble_1984 (CellML model, repository amarchand/noblenoble1984).



cardiac electrophysiology Sinoatrial Node sinoatrial node
This model has been curated by Penny Noble of Oxford University and is known to run in PCEnv and COR and reproduce the results published in the paper it is based on.
This file is a CellML description of the model described in the paper "A Model of Sino-Atrial Node Electrical Activity Based on a Modification of the DiFrancesco-Noble (1984) Equations" by D. Noble and S.J. Noble